MNXR159930: O-antigen group O:3 10 polymerase yielding a short O antigen length (15 repeat units)

Reaction: Periplasmic O antigen group O:3 10 polysaccharide with a short chain length (15 repeat units) + 4 undecaprenyl diphosphate = 5 Periplasmic O antigen group O:3 10 repeat unit on undecaprenyl diphosphate carrier
Not balanced or not checked.
Compounds:
- Periplasmic O antigen group O:3 10 polysaccharide with a short chain length (15 repeat units) (MNXM1092329; biggM:OA3_10_ST)
- undecaprenyl diphosphate (MNXM1364680; chebi:53042), C55H92O7P2, charge 0, SMILES CC(C)=CCCC(C)=CCCC(C)=CCCC(C)=CCCC(C)=CCCC(C)=CCCC(C)=CCCC(C)=CCCC(C)=CCCC(C)=CCCC(C)=CCOP(=O)(O)OP(=O)(O)O
- Periplasmic O antigen group O:3 10 repeat unit on undecaprenyl diphosphate carrier (MNXM1094354; biggM:udcdpgal_a1_3_rmn_a1_4_manac)

The same reaction in each source database:
- BiGG OA3_10PST (O-antigen group O:3 10 polymerase yielding a short O antigen length (15 repeat units)): 4 Undecaprenyl diphosphate + Periplasmic O antigen group O:3 10 polysaccharide with a short chain length (15 repeat units) = 5 Periplasmic O antigen group O:3 10 repeat unit on undecaprenyl diphosphate carrier
